A compound

Properties:
  Formula: C3H7NO2
  Exact mass: 89.0477
  Mol weight: 89.09

Reactions:
  L-Aspartate <=> this compound + CO2 (R00489, EC 4.1.1.11, 4.1.1.15)
  3-Aminopropanal + NAD+ + H2O <=> this compound + NADH + H+ (R00904, EC 1.2.1.19, 1.2.1.3)
  3-Ureidopropionate + H2O <=> this compound + CO2 + Ammonia (R00905, EC 3.5.1.6)
  beta-Alanopine + NAD+ + H2O <=> this compound + Pyruvate + NADH + H+ (R00906, EC 1.5.1.26)
  L-Alanine + 3-Oxopropanoate <=> Pyruvate + this compound (R00907, EC 2.6.1.18)
  this compound + 2-Oxoglutarate <=> 3-Oxopropanoate + L-Glutamate (R00908, EC 2.6.1.120, 2.6.1.19)
  N-Acetyl-beta-alanine + H2O <=> Acetate + this compound (R00909, EC 3.5.1.21)
  ATP + L-Lysine + this compound <=> ADP + Orthophosphate + beta-Alanyl-L-lysine (R00910, EC 6.3.2.11)
  beta-Alanyl-L-lysine + H2O <=> this compound + L-Lysine (R00911, EC 3.4.13.4)
  ATP + L-Arginine + this compound <=> ADP + Orthophosphate + beta-Alanyl-L-arginine (R00912, EC 6.3.2.11)
  3-Guanidinopropanoate + H2O <=> this compound + Urea (R00913, EC 3.5.3.17)
  this compound <=> beta-Alanyl-CoA (R00914, EC 2.8.3.-)
  this compound <=> Quinolinate (R00915)
  this compound <=> beta-Nitropropanoate (R00916)
  this compound + Ammonia <=> 3-Aminopropiononitrile + 2 H2O (R00917)
  ATP + L-Histidine + this compound <=> ADP + Orthophosphate + Carnosine (R01164, EC 6.3.2.11)
  Carnosine + H2O <=> this compound + L-Histidine (R01166, EC 3.4.13.18, 3.4.13.20)
  ATP + (R)-Pantoate + this compound <=> AMP + Diphosphate + Pantothenate (R02473, EC 6.3.2.1)
  Pantothenate + H2O <=> (R)-Pantoate + this compound (R02474, EC 3.5.1.22)
  ATP + gamma-L-Glutamyl-L-cysteine + this compound <=> ADP + Orthophosphate + gamma-L-Glutamyl-L-cysteinyl-beta-alanine (R02741, EC 6.3.2.23)
  ATP + N(pi)-Methyl-L-histidine + this compound <=> ADP + Orthophosphate + beta-Alanyl-N(pi)-methyl-L-histidine (R03286, EC 6.3.2.11)
  beta-Alanyl-N(pi)-methyl-L-histidine + H2O <=> this compound + N(pi)-Methyl-L-histidine (R03288, EC 3.4.13.20, 3.4.13.5)
  beta-Alanyl-L-arginine + H2O <=> this compound + Amino acid(Arg-) (R03935, EC 3.4.13.4)
  ATP + (R)-4-Phosphopantoate + this compound <=> AMP + Diphosphate + D-4'-Phosphopantothenate (R09379, EC 6.3.2.36)
  beta-Alaninamide + H2O <=> this compound + Ammonia (R09648, EC 3.5.1.100)
  ATP + (R)-Pantoate + this compound <=> ADP + Orthophosphate + Pantothenate (R10821, EC 6.3.2.44)

Pathways:
  Pyrimidine metabolism (map00240)
  beta-Alanine metabolism (map00410)
  Propanoate metabolism (map00640)
  Pantothenate and CoA biosynthesis (map00770)
  Metabolic pathways (map01100)
  Biosynthesis of secondary metabolites (map01110)
  Biosynthesis of cofactors (map01240)
  Neuroactive ligand-receptor interaction (map04080)
  Protein digestion and absorption (map04974)

Modules:
  Pyrimidine degradation, uracil => beta-alanine, thymine => 3-aminoisobutanoate (M00046)
  Pantothenate biosynthesis, valine/L-aspartate => pantothenate (M00119)
  Pantothenate biosynthesis, 2-oxoisovalerate/spermine => pantothenate (M00913)

Classification:
  Compounds with biological roles > Peptides > Amino acids > Other amino acids
  Compounds with biological roles > Peptides > Amines > Biogenic amines

The compound described above: beta-Alanine
KEGG compound C00099
Also called: 3-Aminopropionic acid; 3-Aminopropanoate

Comment:
  Same as: D07561

Cross-references:
  CAS: 107-95-9
  PubChem: 3399
  ChEBI: 16958
  KNApSAcK: C00001333
  PDB-CCD: BAL[PDBj]
  J-GLOBAL: J4.070C
